Organism: Pseudomonas paraeruginosa (strain DSM 24068 / PA7) (Pseudomonas aeruginosa (strain PA7))

Member: Glucans biosynthesis protein G, gene opgG (PSPA7_5817), UniProt A6VDK1
  Location: Periplasm
  Function: Involved in the biosynthesis of osmoregulated periplasmic glucans (OPGs).
  Evidence for the pathway: by sequence model
Member: Glucans biosynthesis glucosyltransferase H, gene opgH (PSPA7_5816), UniProt A6VDK0, EC 2.4.1.-
  Location: Cell inner membrane; Multi-pass membrane protein
  Function: Involved in the biosynthesis of osmoregulated periplasmic glucans (OPGs).
  Evidence for the pathway: by sequence model

Pathway: osmoregulated periplasmic glucan (OPG) biosynthesis (glycan metabolism) in Pseudomonas paraeruginosa (strain DSM 24068 / PA7) (Pseudomonas aeruginosa (strain PA7)).
